Pathway: L-arginine biosynthesis
Organism: Aspergillus terreus

Class: Amino-acid biosynthesis

Sub-pathway: L-arginine from L-ornithine and carbamoyl phosphate
Step 1 of 3: Ornithine carbamoyltransferase, mitochondrial, gene arg1, UniProt P0C2P2, EC 2.1.3.3
  carbamoyl phosphate + L-ornithine = L-citrulline + phosphate + H(+) [RHEA:19513]
  Location: Mitochondrion matrix
